Time course of AT2 cell dysfunction in HPS-PF
Dysregulated alveolar epithelial cell progenitor function and identity in Hermansky-Pudlak syndrome. Joanna Y. Wang, et al. JCI Insight. 2024 Dec 19;10(3). PMC11948584, F8

Our current working hypothesis is that the HPS genetic mutations disrupt AT2 progenitor cell function early, with activation of the p53 pathway, impairing AT2 cell proliferation and driving aberrant AT2 cell differentiation. Over time, this results in accelerated AT2 cell loss with senescence and depletion of the stem cell pool and progressive fibrotic remodeling

Possible Homo sapiens genes, matched automatically to the figure's text: FGL1, HPS1, AP3B1, AGTR2, PGR-AS1, TP53, TP63, TP73, KRT8
